Smallbone2013 - Yeast metabolic model with modular rate law (BioModels BIOMD0000000472): Cyanoamino acid metabolism
Organism: Saccharomyces cerevisiae S288C
1 reaction.
The model assigns no subsystems; reactions are grouped by the KEGG pathway of their KEGG reaction, so a group may be only a fragment of its pathway.

- L-serine + THF <-> 5,10-methylenetetrahydrofolate + L-glycine in the cell. glycine hydroxymethyltransferase, no gene assigned.